RHEA:18301: XMP + NH4(+) + ATP = GMP + AMP + diphosphate + 2 H(+)

Left side:
- XMP [5'-xanthylate(2−)]: CHEBI:57464; formula C10H11N4O9P, charge -2; SMILES O=c1[nH]c(=O)c2ncn([C@@H]3O[C@H](COP(=O)([O-])[O-])[C@@H](O)[C@H]3O)c2[nH]1
- NH4(+) [ammonium]: CHEBI:28938; formula H4N, charge 1; SMILES [NH4+]
- ATP [ATP(4−)]: CHEBI:30616; formula C10H12N5O13P3, charge -4; SMILES Nc1ncnc2c1ncn2[C@@H]1O[C@H](COP(=O)([O-])OP(=O)([O-])OP(=O)([O-])[O-])[C@@H](O)[C@H]1O
Right side:
- GMP [guanosine 5'-monophosphate(2−)]: CHEBI:58115; formula C10H12N5O8P, charge -2; SMILES Nc1nc2c(ncn2[C@@H]2O[C@H](COP(=O)([O-])[O-])[C@@H](O)[C@H]2O)c(=O)[nH]1
- AMP [adenosine 5'-monophosphate(2−)]: CHEBI:456215; formula C10H12N5O7P, charge -2; SMILES Nc1ncnc2c1ncn2[C@@H]1O[C@H](COP(=O)([O-])[O-])[C@@H](O)[C@H]1O
- diphosphate [diphosphate(3−)]: CHEBI:33019; formula HO7P2, charge -3; SMILES O=P([O-])([O-])OP(=O)([O-])O
- 2 x H(+) [hydron]: CHEBI:15378; formula H, charge 1; SMILES [H+]
Reaction SMILES (left to right): O=C1NC(=O)C2=C(N1)N([C@@H]1O[C@H](COP(=O)([O-])[O-])[C@@H](O)[C@H]1O)C=N2.[H][N+]([H])([H])[H].NC1=NC=NC2=C1N=CN2[C@@H]1O[C@H](COP(=O)([O-])OP(=O)([O-])OP(=O)([O-])[O-])[C@@H](O)[C@H]1O>>NC1=NC2=C(N=CN2[C@@H]2O[C@H](COP(=O)([O-])[O-])[C@@H](O)[C@H]2O)C(=O)N1.NC1=NC=NC2=C1N=CN2[C@@H]1O[C@H](COP(=O)([O-])[O-])[C@@H](O)[C@H]1O.O=P([O-])([O-])OP(=O)([O-])O.[H+].[H+]
Status: approved, chemically balanced.
Gene Ontology function: GO:0003921 GMP synthase activity
Cross-references: EcoCyc GMP-SYN-NH3-RXN; MetaCyc GMP-SYN-NH3-RXN; KEGG R01230
Comment: RHEA:18301 part of RHEA:11680

Literature: PMID:2982857, PMID:13563458, PMID:17103135
